Peptidoglycan Metabolism in Mycobacterium tuberculosis H37Rv
Subsystem of OptFlux repository model iNJ661m, a genome-scale metabolic model of Mycobacterium tuberculosis H37Rv. It holds 31 reactions and 15 genes.

reaction | equation | compartment | EC | gene rule | PMID
UDP N acetylglucosamineundecaprenylphosphate N acetylglucosamine 1 phosphate transferase | UDP-N-acetyl-D-glucosamine + Undecaprenyl-phosphate => UMP + Undecaprenyl-diphospho-N-acetyl-glucosamine | cytoplasm | - | rfe | -
myo Inositol 1 phosphate synthase | D-Glucose-6-phosphate => 1D-myo-Inositol-1-phosphate | cytoplasm | 5.5.1.4 | ino1 | -
myo inositol 3 phosphatase | H2O + 1D-myo-Inositol-3-phosphate => myo-Inositol + Phosphate | cytoplasm | 3.1.3.25 | impA | -
myo inositol 4 phosphatase | H2O + 1D-myo-Inositol-4-phosphate => myo-Inositol + Phosphate | cytoplasm | 3.1.3.25 | impA | -
UDP N acetylmuramoyl L alanine synthetase | L-Alanine + ATP + UDP-N-acetylmuramate => ADP + H + Phosphate + UDP-N-acetylmuramoyl-L-alanine | cytoplasm | 6.3.2.8 | murC | -
UDP N acetylmuramoyl L alanyl D glutamate synthetase | ATP + D-Glutamate + UDP-N-acetylmuramoyl-L-alanine => ADP + H + Phosphate + UDP-N-acetylmuramoyl-L-alanyl-D-glutamate | cytoplasm | 6.3.2.9 | murD | -
UDP N acetylmuramoyl L alanyl D glutamyl meso 2 6 diaminopimelate synthetase | meso-2-6-Diaminoheptanedioate + ATP + UDP-N-acetylmuramoyl-L-alanyl-D-glutamate => ADP + H + Phosphate + UDP-N-acetylmuramoyl-L-alanyl-D-gamma-glutamyl-meso-2-6-diaminopimelate | cytoplasm | 6.3.2.13 | murE | -
UDP N acetylmuramoyl L alanyl D glutamyl meso 2 6 diaminopimeloyl D alanyl D alanine synthetase | D-Alanyl-D-alanine + ATP + UDP-N-acetylmuramoyl-L-alanyl-D-gamma-glutamyl-meso-2-6-diaminopimelate => ADP + H + Phosphate + UDP-N-acetylmuramoyl-L-alanyl-D-glutamyl-meso-2-6-diaminopimeloyl-D-alanyl-D-alanine | cytoplasm | 6.3.2.10 | murF | -
phospho N acetylmuramoyl pentapeptide transferase meso 2 6 diaminopimelate | Undecaprenyl-phosphate + UDP-N-acetylmuramoyl-L-alanyl-D-glutamyl-meso-2-6-diaminopimeloyl-D-alanyl-D-alanine => Undecaprenyl-diphospho-N-acetylmuramoyl-L-alanyl-D-glutamyl-meso-2-6-diaminopimeloyl-D-alanyl-D-alanine + UMP | cytoplasm | 2.7.8.13 | murX | -
UDP N acetylglucosamine N acetylmuramyl pentapeptide pyrophosphoryl undecaprenol N acetylglucosamine transferase | UDP-N-acetyl-D-glucosamine + Undecaprenyl-diphospho-N-acetylmuramoyl-L-alanyl-D-glutamyl-meso-2-6-diaminopimeloyl-D-alanyl-D-alanine => H + Undecaprenyl-diphospho-N-acetylmuramoyl-N-acetylglucosamine-L-ala-D-glu-meso-2-6-diaminopimeloyl-D-ala-D-ala + UDP | cytoplasm | 2.4.1.227 | murG | -
glutamine synthetase uaagmda | ATP + Ammonium + Undecaprenyl-diphospho-N-acetylmuramoyl-N-acetylglucosamine-L-ala-D-glu-meso-2-6-diaminopimeloyl-D-ala-D-ala => ADP + H + Phosphate + Undecaprenyl-diphospho-N-acetylmuramoyl-N-acetylglucosamine-L-alanyl-D-glutaminyl-meso-2-6-diaminopimeloyl-D-alanyl-D-alanine | cytoplasm | 6.3.1.2 | glnA3 and glnA1 and glnA2 and glnA4 | -
Peptidoglycan subunit synthesis | Undecaprenyl-diphospho-N-acetylmuramoyl-N-acetylglucosamine-L-ala-D-glu-meso-2-6-diaminopimeloyl-D-ala-D-ala => H + Peptidoglycan-subunit-of-Escherichia-coli + Undecaprenyl-diphosphate | cytoplasm | - | pbpB | -
UDP N acetylmuramoyl L alanyl D glutamate lysine synthetase alpha glutamate | ATP + L-Lysine + UDP-N-acetylmuramoyl-L-alanyl-D-glutamate => ADP + H + Phosphate + UDP-N-acetylmuramoyl-L-alanyl-D-glutamyl-L-lysine | cytoplasm | 6.3.2.7 | - | -
UDP N acetylmuramoyl L alanyl D glutamyl L lysyl D alanyl D alanine synthetase alpha glutamate | D-Alanyl-D-alanine + ATP + UDP-N-acetylmuramoyl-L-alanyl-D-glutamyl-L-lysine => ADP + Phosphate + UDP-N-acetylmuramoyl-L-alanyl-D-glutamyl-L-lysyl-D-alanyl-D-alanine | cytoplasm | 6.3.2.10 | murF | -
phospho N acetylmuramoyl pentapeptide transferase alpha glutamate | UDP-N-acetylmuramoyl-L-alanyl-D-glutamyl-L-lysyl-D-alanyl-D-alanine + Undecaprenyl-phosphate => Undecaprenyl-diphospho-N-acetylmuramoyl-L-alanyl-D-glutamyl-L-lysyl-D-alanyl-D-alanine + UMP | cytoplasm | 2.7.8.13 | murX | -
UDP N acetylglucosamine N acetylmuramyl pentapeptide pyrophosphoryl undecaprenol N acetylglucosamine transferase | Undecaprenyl-diphospho-N-acetylmuramoyl-L-alanyl-D-glutamyl-L-lysyl-D-alanyl-D-alanine + UDP-N-acetyl-D-glucosamine => H + Undecaprenyl-diphospho-N-acetylmuramoyl-N-acetylglucosamine-L-alanyl-D-glutamyl-L-lysyl-D-alanyl-D-alanine + UDP | cytoplasm | 2.4.1.227 | murG | -
glutamine synthetase uaaAgld | ATP + Ammonium + Undecaprenyl-diphospho-N-acetylmuramoyl-N-acetylglucosamine-L-alanyl-D-glutamyl-L-lysyl-D-alanyl-D-alanine => ADP + H + Phosphate + Undecaprenyl-diphospho-N-acetylmuramoyl-N-acetylglucosamine-L-alanyl-D-glutaminyl-L-lysyl-D-alanyl-D-alanine | cytoplasm | 6.3.1.2 | glnA3 and glnA1 and glnA2 and glnA4 | -
Peptidoglycan subunit synthesis | Undecaprenyl-diphospho-N-acetylmuramoyl-N-acetylglucosamine-L-alanyl-D-glutamyl-L-lysyl-D-alanyl-D-alanine => H + peptidoglycan-subunit-for-Mycobacterium-tuberculosis + Undecaprenyl-diphosphate | cytoplasm | - | pbpB | -
UDP N acetylmuramoyl L alanyl D glutamyl L lysine synthetase gamma glutamate | ATP + L-Lysine + UDP-N-acetylmuramoyl-L-alanyl-D-glutamate => ADP + H + Phosphate + UDP-N-acetylmuramoyl-L-alanyl-gamma-D-glutamyl-L-lysine | cytoplasm | 6.3.2.7 | - | -
UDP N acetylmuramoyl L alanyl D glutamyl L lysyl D alanyl D alanine synthetase gamma glutamate | D-Alanyl-D-alanine + ATP + UDP-N-acetylmuramoyl-L-alanyl-gamma-D-glutamyl-L-lysine => ADP + Phosphate + UDP-N-acetylmuramoyl-L-alanyl-gamma-D-glutamyl-L-lysyl-D-alanyl-D-alanine | cytoplasm | 6.3.2.10 | murF | -
phospho N acetylmuramoyl pentapeptide transferase gamma glutamate | UDP-N-acetylmuramoyl-L-alanyl-gamma-D-glutamyl-L-lysyl-D-alanyl-D-alanine + Undecaprenyl-phosphate => Undecaprenyl-diphospho-N-acetylmuramoyl-L-alanyl-gamma-D-glutamyl-L-lysyl-D-alanyl-D-alanine + UMP | cytoplasm | 2.7.8.13 | murX | -
UDP N acetylglucosamine N acetylmuramyl pentapeptide pyrophosphoryl undecaprenol N acetylglucosamine transferase | Undecaprenyl-diphospho-N-acetylmuramoyl-L-alanyl-gamma-D-glutamyl-L-lysyl-D-alanyl-D-alanine + UDP-N-acetyl-D-glucosamine => H + Undecaprenyl-diphospho-N-acetylmuramoyl-N-acetylglucosamine-L-alanyl-gamma-D-glutamyl-L-lysyl-D-alanyl-D-alanine + UDP | cytoplasm | 2.4.1.227 | murG | -
glutamine synthetase uaaGgla | ATP + Ammonium + Undecaprenyl-diphospho-N-acetylmuramoyl-N-acetylglucosamine-L-alanyl-gamma-D-glutamyl-L-lysyl-D-alanyl-D-alanine => ADP + H + Phosphate + Undecaprenyl-diphospho-N-acetylmuramoyl-N-acetylglucosamine-L-alanyl-D-isoglutaminyl-L-lysyl-D-alanyl-D-alanine | cytoplasm | 6.3.1.2, 6.3.5.- | glnA3 and glnA1 and glnA2 and glnA4 | -
Peptidoglycan subunit synthesis | Undecaprenyl-diphospho-N-acetylmuramoyl-N-acetylglucosamine-L-alanyl-gamma-D-glutamyl-L-lysyl-D-alanyl-D-alanine => H + peptidoglycan-subunit-for-Mycobacterium-tuberculosis + Undecaprenyl-diphosphate | cytoplasm | - | pbpB | -
UDPgalactopyranose mutase | UDPgalactose => UDP-D-galacto-1-4-furanose | cytoplasm | 5.4.99.9 | glf | -
UDP N glycolylmuramoyl L alanine synthetase | L-Alanine + ATP + UDP-N-glycolylmuramate => ADP + H + Phosphate + UDP-N-glycolylmuramoyl-L-alanine | cytoplasm | - | murC | -
UDP N glycolylmuramoyl L alanyl D glutamate synthetase | ATP + D-Glutamate + UDP-N-glycolylmuramoyl-L-alanine => ADP + H + Phosphate + UDP-N-glycolylmuramoyl-L-alanyl-D-glutamate | cytoplasm | - | murD | -
UDP N glycolylmuramoyl L alanyl D glutamyl meso 2 6 diaminopimelate synthetase | meso-2-6-Diaminoheptanedioate + ATP + UDP-N-glycolylmuramoyl-L-alanyl-D-glutamate => ADP + H + Phosphate + UDP-N-glycolylmuramoyl-L-alanyl-D-gamma-glutamyl-meso-2-6-diaminopimelate | cytoplasm | - | murE | -
UDP N glycolylmuramoyl L alanyl D glutamyl meso 2 6 diaminopimeloyl D alanyl D alanine synthetase | D-Alanyl-D-alanine + ATP + UDP-N-glycolylmuramoyl-L-alanyl-D-gamma-glutamyl-meso-2-6-diaminopimelate => ADP + H + Phosphate + UDP-N-glycolylmuramoyl-L-alanyl-D-glutamyl-meso-2-6-diaminopimeloyl-D-alanyl-D-alanine | cytoplasm | - | murF | -
phospho N glycolylmuramoyl pentapeptide transferase meso 2 6 diaminopimelate | Undecaprenyl-phosphate + UDP-N-glycolylmuramoyl-L-alanyl-D-glutamyl-meso-2-6-diaminopimeloyl-D-alanyl-D-alanine => Undecaprenyl-diphospho-N-glycolylmuramoyl-L-alanyl-D-glutamyl-meso-2-6-diaminopimeloyl-D-alanyl-D-alanine + UMP | cytoplasm | - | murX | -
UDP N glycolylglucosamine N acetylmuramyl pentapeptide pyrophosphoryl undecaprenol N acetylglucosamine transferase | UDP-N-acetyl-D-glucosamine + Undecaprenyl-diphospho-N-glycolylmuramoyl-L-alanyl-D-glutamyl-meso-2-6-diaminopimeloyl-D-alanyl-D-alanine => H + UDP + Undecaprenyl-diphospho-N-glycolylmuramoyl-N-acetylglucosamine-L-ala-D-glu-meso-2-6-diaminopimeloyl-D-ala-D-ala | cytoplasm | - | murG | -